Phycoerythrin
Rattus norvegicus, Comparative Toxicogenomics Database, MeSH D010799

Phycoerythrin results in increased expression of protein:
- Cat (PMID 19123960)

Interactions in context:
- Phycoerythrin inhibits the reaction [Carbon Tetrachloride results in decreased activity of CAT protein] (PMID 18440118)
